2'-(5''-triphosphoribosyl)-3'-dephospho-CoA (cpd15364) in ModelSEED biochemistry

formula C26H40N7O26P5S, charge -6, mass 1054.0; SMILES CC(C)(COP(=O)([O-])OP(=O)([O-])OC[C@H]1O[C@@H](n2cnc3c(N)ncnc32)[C@H](O[C@H]2O[C@H](COP(=O)([O-])OP(=O)([O-])OP(=O)([O-])[O-])[C@@H](O)[C@H]2O)[C@@H]1O)[C@@H](O)C(=O)NCCC(=O)NCCS; InChIKey NFWZJXFBUKDGOX-HWCXJHOSSA-H

Synonyms: 2'-(5''-triphospho-alpha-D-ribosyl)-3'-dephospho-CoA; 2'-(5''-triphosphoribosyl)-3'-dephospho-CoA hexaanion; 2'-(5-Triphospho-alpha-D-ribosyl)-3'-dephospho-CoA; 2'-(5-Triphosphoribosyl)-3'-dephospho-CoA; 2'-(5-triphosphonato-alpha-D-ribofuranosyl)adenosine 5'-{3-[(3R)-3-hydroxy-2,2-dimethyl-4-oxo-4-({3-oxo-3-[(2-sulfanylethyl)amino]propyl}amino)butyl] diphosphate}; 2'-(5-triphosphoribosyl)-3'-dephospho-CoA; 2-5-triphosphoribosyl-3-dephospho-CoA; 2-5-triphosphoribosyl-3-dephospho-CoA(6-)

KEGG C19771; MetaCyc 2-5-TRIPHOSPHORIBOSYL-3-DEPHOSPHO-; ChEBI 61378; BiGG 2tpr3dpcoa

Formed in:
- ATP + Dephospho-CoA <=> Adenine + 2'-(5''-triphosphoribosyl)-3'-dephospho-CoA (rxn09320, EC 2.4.2.52, 2.7.8.25)
Consumed in:
- 2'-(5''-triphosphoribosyl)-3'-dephospho-CoA + APO-CITRATE-LYASE <=> PPi + HOLO-CITRATE-LYASE (rxn17711, EC 2.7.7.61)
- 2'-(5''-triphosphoribosyl)-3'-dephospho-CoA + apo-malonate-decarboxylases <=> PPi + Holo-malonate-decarboxylases (rxn25372, EC 2.7.7.66)
- apo-ACP + 2'-(5''-triphosphoribosyl)-3'-dephospho-CoA <=> PPi + ACP (rxn40445)
- 2'-(5''-triphosphoribosyl)-3'-dephospho-CoA + apo-[citrate lyase ACP] <=> PPi + holo-[citrate lyase ACP] (rxn49055)
- 2'-(5''-triphosphoribosyl)-3'-dephospho-CoA + apo-[malonate decarboxylase ACP] <=> PPi + holo-[malonate decarboxylase ACP] (rxn51577)